MNXR156537: Lipopolysaccharide with a short O-antigenconsisting of 15 repeat unitsgroup O:50 export

Reaction: Periplasmic lipopolysaccharide group O:50 with a short O antigen polysaccharide (MNXM1092151) [side 1] = Periplasmic lipopolysaccharide group O:50 with a short O antigen polysaccharide (MNXM1092151) [side 2]
Mass and charge balanced. Transport between compartments.
Compounds:
- Periplasmic lipopolysaccharide group O:50 with a short O antigen polysaccharide (MNXM1092151; biggM:LPS50_ST)

The same reaction in each source database:
- BiGG EX_LPS50_ST_e (Lipopolysaccharide with a short O-antigenconsisting of 15 repeat unitsgroup O:50 export): Periplasmic lipopolysaccharide group O:50 with a short O antigen polysaccharide [model boundary] = Periplasmic lipopolysaccharide group O:50 with a short O antigen polysaccharide [extracellular]
- BiGG LPS50TST (Lipopolysaccharide with a short O-antigen consisting of 15 repeat units group O:50 lpt translocase via ATP binding cassette): Periplasmic lipopolysaccharide group O:50 with a short O antigen polysaccharide [extracellular] = Periplasmic lipopolysaccharide group O:50 with a short O antigen polysaccharide [periplasm]
